MNXR130100: lactoylglutathione lyase

Reaction: Glutamylcysteine-phenylglyoxal hemithioacetal = S-Mandelylglutamylcysteine
Not balanced or not checked.
EC numbers: 4.4.1.5 (lactoylglutathione lyase)

The same reaction in each source database:
- SABIO-RK 10848: Glutamylcysteine-phenylglyoxal hemithioacetal = S-Mandelylglutamylcysteine
